Pathway figure: Basic TGFB signaling diagram along with a program of TGFBeta-regulated genes that contribute to the EMT
Paper: Epithelial-Mesenchymal Transition and Metastasis under the Control of Transforming Growth Factor β. Yutaro Tsubakihara, et al. Int J Mol Sci. 2018 Nov;19(11):3672. PMC6274739, F2
Automatic matches of the figure's words to Homo sapiens gene names (unchecked): SMURF1, RHOA, TRAF6, TRAF4, ZEB2, ZEB1, TWIST1, ESRP2, ESRP1, CDH1, RHO, HAS2, CDH2

Caption: Basic TGFβ signaling diagram along with a program of TGFβ-regulated genes that contribute to the EMT. Left side, the extracellular dimeric TGFβ ligand is shown to bind to its plasma membrane receptors, the type II and type I receptors (each drawn as a dimer), causing trans-phosphorylation (circled P) of the type I receptor by the type II receptor. The type II receptor phosphorylates the polarity protein Par6, which recruits the ubiquitin ligase Smurf1 and regulates RhoA-dependent actin assembly and tight junction disassembly. The type I receptor also recruits the ubiquitin ligases TRAF4 and TRAF6, which activate the MAP-kinase pathway by ubiquitination, leading to the transcription factor phosphorylation. The type I receptor kinase also phosphorylates R-Smads, which form complexes with the Co-Smad, Smad4. In the nucleus, Smad complexes and cooperating transcription factors bound to various genes, along with co-repressors (co-activators) either repress the expression of epithelial genes or induce the expression of mesenchymal genes. Right side, a summary of the TGFβ-regulated EMT program divided into seven subprograms, each enlisting only a small representative example of genes that are involved in the EMT and cell motility. Signaling flow is indicated by black arrows (positive flow) and red T-bars (negative regulation); on the gene transcriptional start site, a red T-bar indicates negative regulation and a blue arrow indicates positive regulation of transcription.
